Organism: Homo sapiens
Source: DIANA-TarBase

Experimentally supported targets (214):
ABHD12, ACTN4, ADAR, ADCY6, AFF1, AHNAK, ALG14, ANKRD17, ANKRD52, ANO6, ANPEP, ARFGEF3, ARHGDIA, ARID1A, ARPC5, ARSB, ASXL2, ATAT1, ATP5MJ, ATP6V1E1, AXL, BCL3, BCL9L, BLOC1S6, C3,
CALM1, CALM3, CAST, CASTOR1, CCND1, CCT5, CD180, CD276, CDH2, CEACAM6, CHD2, CLK3, COL1A1, CRBN, DCAF7, DDIT4, DDX21, DDX6, DERL3, DIP2A, DLGAP4, DNAAF8, DST, DUSP2, DVL3,
E2F4, EIF1, EIF4G1, EMP1, ETV6, FAM20C, FAM53C, FGF5, FLOT2, FOSB, GGA3, GLRX3, GLUL, GNL2, GOLPH3, H1-2, H2BC21, H3-3B, HASPIN, HIPK2, HLA-DMB, HNRNPC, HNRNPUL1, HOXA7, HYOU1,
IL1R1, IL2RB, INPP4A, INTS3, ITGA5, KANSL3, KLF6, KMT2A, KMT2D, KPNA6, LASP1, LENG8, LETMD1, LONRF2, LPP, LRP1, MAN1B1, MAP3K7, MAP7D1, MAPKBP1, MAVS, MDH1, MDM4, MFN2, MGAT1,
MINDY4, MINK1, MKNK2, MPP1, MRPL37, MT-ATP6, MT-CO1, MT-ND5, MYADM, MYOF, NAP1L1, NCALD, NCAPD2, NDE1, NDUFS1, NFIC, NHERF1, NIBAN2, NKD2, NLRC5, NOL4, NOS1AP, NOTCH3, NPTXR, NRP1,
NSD1, NUCKS1, OCRL, OXA1L, PABPC1, PCDHAC2, PDE4D, PFKP, PHF2, PHTF1, PIAS1, PKM, PLAGL1, PODXL2, POLR1G, POLR2A, POU2F2, PPIA, PRKAR1A, PRMT6, PRPF3, PRPF38B, PRR12, PSMB10, PTMS,
RAB5B, RAB6A, RABAC1, RAD18, RER1, RGMB, RNASEK, RO60, RPS10, RPS4X, RUNX1, SCAND3, SEC31A, SF3B3, SLC1A5, SLC23A2, SLC7A6, SMARCD1, SMG6, SOD2, SOS1, SPATA2, SPEN, SQSTM1, SRCAP,
SUMO3, SVEP1, SYNRG, TACC1, TET3, TGFB1I1, THRAP3, TMED9, TMEM80, TNFAIP3, TNKS2, TPGS2, TPM3, TRABD, TRAPPC14, TSPAN7, TSPYL6, TUBB2A, TXNIP, UBAP2L, UBE2Q1, UBE3B, UBN2, UCHL1, UFL1,
UNC79, VEZF1, VGF, VGLL3, WASF2, WDR11, WDR73, XBP1, XPO1, ZBED1, ZDHHC12, ZFP36, ZFR, ZNF516

microRNA: hsa-miR-423-5p
